MNXR153041: aspartate--tRNA ligase

Reaction: diphosphate + AMP + L-Aspartyl-tRNA(Asp) = L-aspartate + ATP + tRNAasp
Not balanced or not checked.
Compounds:
- diphosphate (MNXM11; chebi:33019), HO7P2, charge -3, SMILES [H]OP(=O)([O-])OP(=O)([O-])[O-]
- AMP (MNXM728294; chebi:456215), C10H12N5O7P, charge -2, SMILES NC1=NC=NC2=C1N=CN2[C@@H]1O[C@H](COP(=O)([O-])[O-])[C@@H](O)[C@H]1O
- L-Aspartyl-tRNA(Asp) (MNXM730165; sabiorkM:3866), C19H30NO19P2*3, charge 0, SMILES [*]C1OC(COP(=O)(O)OC2C(COP(=O)(O)OC3C(CO)OC([*])C3O)OC([*])C2O)C(OC(=O)C(N)CC(=O)O)C1O
- L-aspartate (MNXM1364497; chebi:29991), C4H6NO4, charge -1, SMILES [NH3+][C@@H](CC(=O)[O-])C(=O)[O-]
- ATP (MNXM3; chebi:30616), C10H12N5O13P3, charge -4, SMILES NC1=NC=NC2=C1N=CN2[C@@H]1O[C@H](COP(=O)([O-])OP(=O)([O-])OP(=O)([O-])[O-])[C@@H](O)[C@H]1O
- tRNAasp (MNXM90752; metacycM:ASP-tRNAs), C28H34N11O21P3*, charge -3, SMILES [*]OP(=O)([O-])OC[C@H]1O[C@@H](N2C=CC(N)=NC2=O)[C@H](O)[C@@H]1OP(=O)([O-])OC[C@H]1O[C@@H](N2C=CC(N)=NC2=O)[C@H](O)[C@@H]1OP(=O)([O-])OC[C@H]1O[C@@H](N2C=NC3=C(N)N=CN=C32)[C@H](O)[C@@H]1O
EC numbers: 6.1.1.12 (aspartate--tRNA ligase); 6.1.1.23 (aspartate--tRNA(Asn) ligase)

The same reaction in each source database:
- SABIO-RK 402: ATP + L-Aspartate + tRNA(Asp) = Diphosphate + AMP + L-Aspartyl-tRNA(Asp)
